Organism: Shewanella baltica (strain OS195)

Sub-pathway: pyridoxine 5'-phosphate from D-erythrose 4-phosphate
Step 2 of 5: Erythronate-4-phosphate dehydrogenase, gene pdxB (Sbal195_2839), UniProt A9KTV0, EC 1.1.1.290
  4-phospho-D-erythronate + NAD(+) = (R)-3-hydroxy-2-oxo-4-phosphooxybutanoate + NADH + H(+) [RHEA:18829]
  Location: Cytoplasm
  Function: Catalyzes the oxidation of erythronate-4-phosphate to 3-hydroxy-2-oxo-4-phosphonooxybutanoate.
  Evidence for the pathway: by sequence model
Step 3 of 5: Phosphoserine aminotransferase, gene serC (Sbal195_2403), UniProt A9L2Y2, EC 2.6.1.52
  O-phospho-L-serine + 2-oxoglutarate = 3-phosphooxypyruvate + L-glutamate [RHEA:14329]
  4-(phosphooxy)-L-threonine + 2-oxoglutarate = (R)-3-hydroxy-2-oxo-4-phosphooxybutanoate + L-glutamate [RHEA:16573]
  Cofactors: pyridoxal 5'-phosphate
  Location: Cytoplasm
  Evidence for the pathway: by sequence model

Pathway: pyridoxine 5'-phosphate biosynthesis (cofactor biosynthesis) in Shewanella baltica (strain OS195).
